primycin
Homo sapiens, Comparative Toxicogenomics Database, MeSH C009041

Primycin results in increased expression of mRNA:
- CXCL1, CXCL2, CXCL3, CXCL5, CXCL8, IL11, IL24, IL6, PDK4, SGK1, SIRT1 (PMID 28916286)

Primycin results in decreased expression of mRNA:
- APOB, COA1, FABP1, MED20 (PMID 28916286)

Effects on cell and tissue processes:
- primycin results in decreased lipid droplet formation, in Hep G2 Cells (PMID 28916286)
- primycin results in decreased membrane organization, in Erythrocytes (PMID 28916286)
- primycin results in decreased positive regulation of cell population proliferation, in Hep G2 Cells (PMID 28916286)
